Reaction: 2 Undecaprenyl-diphosphate-galactose-rhamnose-mannose-abequose (MNXM1094367) = undecaprenyl diphosphate (MNXM1364680) + Undecaprenyl-diphosphate-O-antigene-2x (MNXM148548)
Not balanced or not checked.
Compounds:
- Undecaprenyl-diphosphate-galactose-rhamnose-mannose-abequose (MNXM1094367; biggM:udcdpgalrmnmanabe)
- undecaprenyl diphosphate (MNXM1364680; chebi:53042), C55H92O7P2, charge 0, SMILES CC(C)=CCCC(C)=CCCC(C)=CCCC(C)=CCCC(C)=CCCC(C)=CCCC(C)=CCCC(C)=CCCC(C)=CCCC(C)=CCCC(C)=CCOP(=O)(O)OP(=O)(O)O
- Undecaprenyl-diphosphate-O-antigene-2x (MNXM148548; biggM:udcdp2Oag)

The same reaction in each source database:
- BiGG: H+ + Undecaprenyl diphosphate + Undecaprenyl-diphosphate-O-antigene-2x = 2 Undecaprenyl-diphosphate-galactose-rhamnose-mannose-abequose

Names: O antigen polymerase 1 periplasm

Source identifiers: BiGG OAP1pp
MetaNetX MNXR102123
